Organism: Escherichia coli K-12
EC: 4.1.1.36; 6.3.2.5
Copies in the complex: 3

Function
Catalyzes two steps in the biosynthesis of coenzyme A. In the first step cysteine is conjugated to 4'-phosphopantothenate to form 4-phosphopantothenoylcysteine, in the latter compound is decarboxylated to form 4'-phosphopantotheine.

Reactions catalysed
4'-Phosphopantothenoylcysteine => Pantetheine 4'-phosphate + Carbon dioxide

Enzyme or complex: Phosphopantothenoylcysteine decarboxylase (Coenzyme A biosynthesis bifunctional protein coaBC, coaBC, UniProt P0ABQ0)